AT4G34930, 1-phosphatidylinositol phosphodiesterase-related protein (Arabidopsis thaliana)

Lipid-related gene in the LIPID MAPS Proteome Database (LMP009663). Gene ID 829645. UniProt Q9SW42.

Synonyms: F11I11.170; F11I11_170
GO function: phosphoric diester hydrolase activity (IEA)
GO process: lipid metabolic process (IEA)
Domains: PLC-like phosphodiesterase, TIM beta/alpha-barrel domain; Phospholipase C, phosphatidylinositol-specific , X domain